Organism: Homo sapiens
Source: DisGeNet, disease

Members (6):
1. ALB, HLA-DPB1, HLA-DQB1, HLA-DRB1, PLAT, XPNPEP2

Category: Angioedema